A human signalling or metabolic network element (an asterisk marks a variant)

Definition:
IGH-MMSET -> H3 => CCND2

Steps:
1) IGH-MMSET (NSD2*) activates H3 (H3C14, H3-3A, H3-3B, H3C15, H3-5, H3C13, H3-4, H3C1, H3C4, H3C3, H3C6, H3C11, H3C8, H3C12, H3C10, H3C2, H3C7).
2) H3 induces expression of CCND2.

Variants:
7468v1 (IGH-MMSET)  IGH-MMSET fusion

Genes:
NSD2; nuclear receptor binding SET domain protein 2 (GeneID 7468)
HIST2H3C; histone cluster 2 H3 family member c (GeneID 126961)
H3F3A; H3 histone family member 3A (GeneID 3020)
H3F3B; H3 histone family member 3B (GeneID 3021)
HIST2H3A; histone cluster 2 H3 family member a (GeneID 333932)
H3F3C; H3 histone family member 3C (GeneID 440093)
HIST2H3D; histone cluster 2 H3 family member d (GeneID 653604)
HIST3H3; histone cluster 3 H3 (GeneID 8290)
HIST1H3A; histone cluster 1 H3 family member a (GeneID 8350)
HIST1H3D; histone cluster 1 H3 family member d (GeneID 8351)
HIST1H3C; histone cluster 1 H3 family member c (GeneID 8352)
HIST1H3E; histone cluster 1 H3 family member e (GeneID 8353)
HIST1H3I; histone cluster 1 H3 family member i (GeneID 8354)
HIST1H3G; histone cluster 1 H3 family member g (GeneID 8355)
HIST1H3J; histone cluster 1 H3 family member j (GeneID 8356)
HIST1H3H; histone cluster 1 H3 family member h (GeneID 8357)
HIST1H3B; histone cluster 1 H3 family member b (GeneID 8358)
HIST1H3F; histone cluster 1 H3 family member f (GeneID 8968)
CCND2; cyclin D2 (GeneID 894)

Name of this network: IGH-MMSET fusion to transcriptional activation
KEGG network element N00125, Homo sapiens
Type: Variant

Network maps:
Transcription (cancer) (nt06240)

Diseases:
Multiple myeloma (H00010)

References:
Martinez-Garcia E et al. The MMSET histone methyl transferase switches global histone methylation and alters gene expression in t(4;14) multiple myeloma cells. Blood 117:211-20 (2011) doi:10.1182/blood-2010-07-298349
Brito JL et al. MMSET deregulation affects cell cycle progression and adhesion regulons in t(4;14) myeloma plasma cells. Haematologica 94:78-86 (2009) doi:10.3324/haematol.13426
